Reaction: 1-acylglycerol (16:1(9Z)) (MNXM1093333) + H2O (WATER) = (9Z)-hexadecenoate (MNXM1107900) + glycerol (MNXM89612)
Not balanced or not checked.
Compounds:
- 1-acylglycerol (16:1(9Z)) (MNXM1093333; biggM:mag1619Z)
- H2O (WATER; mnx:WATER), H2O, charge 0, SMILES [H]O[H]
- (9Z)-hexadecenoate (MNXM1107900; chebi:32372), C16H29O2, charge -1, SMILES CCCCCC/C=C\CCCCCCCC(=O)[O-]
- glycerol (MNXM89612; chebi:17754), C3H8O3, charge 0, SMILES OCC(O)CO

The same reaction in each source database:
- BiGG: Glycerol + H+ + Hexadecenoate (n-C16:1) = H2O H2O + 1-acylglycerol (16:1(9Z))

Names: 1-acylglycerol acylhydrolase (16:1(9Z))

Source identifiers: BiGG MAGAH1619Z_c
MetaNetX MNXR159522
